# CHMP7
Type: protein
Organism: Homo sapiens
Identifier: Q8WUX9
Protein name: Charged multivesicular body protein 7

Curated causal relations that act on it:
CDK1 (Cyclin-dependent kinase 1) down-regulates the activity of CHMP7 by phosphorylation at Ser3 (sPEREAEA), Ser441 (GLVPSSKsPKRQLEP).
  Evidence (PMID 34286694; Homo sapiens): We found that recombinant CHMP7 could be directly phosphorylated by CDK1/CCNB1 in vitro and that CDK1-phosphorylation reduced the capacity of CHMP7 to sediment (Figure 4A and B). We identified direct CDK1 phosphorylation of CHMP7 at Ser3 and Ser441 as a suppressor of both CHMP7's ability to interact with LEM2 and its ability to assemble, as judged by sedimentation assays.